Organism: Homo sapiens
Source: DisGeNet, disease

Members (5):
CCDC88C, CRPPA, HYDIN, IFT122, SIN3A

Category: Congenital Hydrocephalus